MNXR151282: reaction in the MetaNetX namespace

Reaction: H(+) (MNXM1) + dihydrogeranylgeranyl bacteriochlorophyllide b (MNXM731682) + NADPH (MNXM738702) = NADP(+) (MNXM5) + tetrahydrogeranylgeranyl bacteriochlorophyllide b (MNXM731681)
Mass and charge balanced.
Compounds:
- H(+) (MNXM1; mnx:PROTON), H, charge 1, SMILES [H+]
- dihydrogeranylgeranyl bacteriochlorophyllide b (MNXM731682; metacycM:CPD-18889), C55H67MgN4O6, charge -1, SMILES C/C=C1/C2=N3C(=CC4=C(C(C)=O)C(C)=C5C=C6[C@@H](C)[C@H](CCC(=O)OC/C=C(\C)CCC[C@H](C)CC/C=C(\C)CCC=C(C)C)C7=N6~[Mg]~3(N54)N3C(=C2)C(C)=C2C(=O)[C-](C(=O)OC)C7=C23)[C@@H]1C
- NADPH (MNXM738702; chebi:57783), C21H26N7O17P3, charge -4, SMILES NC(=O)C1=CN([C@@H]2O[C@H](COP(=O)([O-])OP(=O)([O-])OC[C@H]3O[C@@H](N4C=NC5=C4N=CN=C5N)[C@H](OP(=O)([O-])[O-])[C@@H]3O)[C@@H](O)[C@H]2O)C=CC1
- NADP(+) (MNXM5; chebi:58349), C21H25N7O17P3, charge -3, SMILES NC(=O)C1=CC=C[N+]([C@@H]2O[C@H](COP(=O)([O-])OP(=O)([O-])OC[C@H]3O[C@@H](N4C=NC5=C4N=CN=C5N)[C@H](OP(=O)([O-])[O-])[C@@H]3O)[C@@H](O)[C@H]2O)=C1
- tetrahydrogeranylgeranyl bacteriochlorophyllide b (MNXM731681; metacycM:CPD-18888), C55H69MgN4O6, charge -1, SMILES C/C=C1/C2=N3C(=CC4=C(C(C)=O)C(C)=C5C=C6[C@@H](C)[C@H](CCC(=O)OC/C=C(\C)CCC[C@H](C)CCC[C@H](C)CCC=C(C)C)C7=N6~[Mg]~3(N54)N3C(=C2)C(C)=C2C(=O)[C-](C(=O)OC)C7=C23)[C@@H]1C

The same reaction in each source database:
- MetaCyc RXN-17484: tetrahydrogeranylgeranyl bacteriochlorophyllide b + NADP+ <= dihydrogeranylgeranyl bacteriochlorophyllide b + NADPH + H+
